Relations of Homo sapiens 2'-3'-cGAMP(2-) in HumanCyc, through Pathway Commons
The pairs below are inferred automatically from reactions and complexes. Any citations are for those, not for the pair itself.

2'-3'-cGAMP(2-) is produced from ATP(4-); GTP(4-); pppGp(2'->5')A(5-).